Relations of Homo sapiens PIWIL1 in Comparative Toxicogenomics Database, through Pathway Commons

PIWIL1 is affected by 4,4'-sulfonyldiphenol [PMID 31601247]; aflatoxin B1 [PMID 30157460]; benzo[a]pyrene [PMID 27901495]; bisphenol A [PMID 25181051, 37244401]; cadmium atom [PMID 35301059]; cyclosporin A [PMID 27989131]; propanal [PMID 26079696]; sodium arsenite [PMID 34032870]; tunicamycin [PMID 22378314]; valproic acid [PMID 29154799].